Mitochondrial neurogastrointestinal encephalomyopathy
KEGG disease H01390
Also called: MNGIE Syndrome
Category: Inherited metabolic disorder, Mitochondrial disease

Mitochondrial neurogastrointestinal encephalopathy (MNGIE) is an autosomal recessive neurodegenerative disorder associated with thymidine phosphorylase deficiency resulting in high levels of plasma thymidine and a characteristic clinical phenotype. The disease is characterized clinically by ptosis, progressive external ophthalmoparesis, gastrointestinal dysmotility, cachexia, peripheral neuropathy, and leukoencephalopathy. MNGIE is caused by TYMP mutations. Rare cases of MNGIE-like phenotype have been linked to RRM2B and POLG mutations.

## Genes
* TYMP (thymidine phosphorylase)
* RRM2B (ribonucleotide reductase regulatory TP53 inducible subunit M2B)
* POLG (DNA polymerase gamma, catalytic subunit)
* LIG3 (DNA ligase 3)

## Pathways
* Base excision repair (hsa03410)

## Networks
* Base excision repair (nt06504)

## Parent group
* Mitochondrial DNA depletion syndrome
* Mitochondrial disease

## Classification
* Human diseases in ICD-11 classification > 05 Endocrine, nutritional or metabolic diseases > Metabolic disorders > Inborn errors of metabolism > 5C53  Inborn errors of energy metabolism
* Pathway-based classification of diseases > Replication, repair and transcription > nt06504  Base excision repair

## Comment
* (TYMP mutation)
* G1419A, G1443A, A3371C
* (RRM2B mutation)
* G329A, G362A
* (POLG mutation)
* C752T, C1760T, A2591T

## Cross-references
* ICD-11: 5C53.20
* MeSH: C536350
* OMIM: 613662 603041 612075 619780

## References
* Nishino I et al. MNGIE: from nuclear DNA to mitochondrial DNA. Neuromuscul Disord 11:7-10 (2001) doi:10.1016/S0960-8966(00)00159-0
* Tang S et al. Mitochondrial neurogastrointestinal encephalomyopathy (MNGIE)-like phenotype: an expanded clinical spectrum of POLG1 mutations. J Neurol 259:862-8 (2012) doi:10.1007/s00415-011-6268-6
* Shaibani A et al. Mitochondrial neurogastrointestinal encephalopathy due to mutations in RRM2B. Arch Neurol 66:1028-32 (2009) doi:10.1001/archneurol.2009.139
* Nishino I et al. Thymidine phosphorylase gene mutations in MNGIE, a human mitochondrial disorder. Science 283:689-92 (1999) PMID:9924029
* Van Goethem G et al. Novel POLG mutations in progressive external ophthalmoplegia mimicking mitochondrial neurogastrointestinal encephalomyopathy. Eur J Hum Genet 11:547-9 (2003) PMID:12825077 [POLG]
* Bonora E et al. Biallelic variants in LIG3 cause a novel mitochondrial neurogastrointestinal encephalomyopathy. Brain 144:1451-1466 (2021) PMID:33855352 [LIG3]
